Pathway figure: Biochemical Signaling of PD-1 on T Cells and Its Functional Implications
Paper: Biochemical Signaling of PD-1 on T Cells and Its Functional Implications. Vassiliki A. Boussiotis, et al. Cancer J. ;20(4):265-271. PMC4151049, Figure 2
Text mining of the figure suggests these Homo sapiens genes: FYN, RASGRP1, PTEN, CPT1A, LAT

Caption: Binding of SHP2 on ITSM and a yet unidentified partner on ITM of PD-1 inhibits TCR-mediated activation of the PI3K/Akt pathway and the PLCg-1/Ras/MEK/Erk1/2 pathway. As a consequence, T cells are unable to progress in the S phase of the cell cycle, to produce cytokines and genes responsible for the activation and differentiation programs initiated by TCR ligation. PD-1 has a major effect on the metabolic reprogramming of activated T cells by suppressing glycolysis and promoting FAO. This altered metabolic reprogramming impacts on the differentiation program of T cells by preventing generation of T effector cells and promoting generation of Treg cells.
